# Zicronapine (USAN/INN)
KEGG drug D10329

Properties
Formula: C22H27ClN2
Exact mass: 354.1863
Mol weight: 354.91

Efficacy
Antipsychotic

Targets
HTR2A
DRD1
DRD2

Classification
Target-based classification of drugs > G Protein-coupled receptors > Rhodopsin family > Dopamine > DRD1
Target-based classification of drugs > G Protein-coupled receptors > Rhodopsin family > Dopamine > DRD2
Target-based classification of drugs > G Protein-coupled receptors > Rhodopsin family > Serotonin > HTR2A

Comment
Chemical structure group: DG01539

Cross-references
CAS: 170381-16-5
PubChem: 163312359
